Col6a2 (MGI:MGI:88460)
GO-CAM causal activity model. Organism: Mus musculus.

Annotated activities:
- Col6a2 has collagen binding [sequence orthology: PMID 18400749]
Other statements:
- Col6a2 (located in extracellular matrix (part of embryo)) [direct assay: PMID 8806434]
- Col6a2 (located in extracellular matrix (part of upper arm muscle; part of cell of skeletal muscle)) [direct assay: PMID 16810681]
- Col6a2 (located in extracellular region) [sequence orthology: PMID 18400749]
- Col6a2 (located in sarcolemma (part of cell of skeletal muscle; part of upper arm muscle)) [direct assay: PMID 16810681]
- Col6a2 (part of protein-containing complex) [sequence orthology: PMID 18400749]